enabled by CPX-940 Scer
GO-CAM causal activity model. Organism: Saccharomyces cerevisiae S288C.

Activities:
1. activity of CPX-940 [PMID 17145965]
   occurs in: endosome [PMID 11511343, PMID 17145965]

Gene products: CPX-940